Curated chemical-gene interactions, Comparative Toxicogenomics Database
Organism: Homo sapiens

Interactions in context:
- PRKACB protein results in increased phosphorylation of the compound (PMID 29669941)

Effects on cell and tissue processes:
- [PRKACB protein mutant form results in increased activation of protein kinase A activity] which results in increased phosphorylation of the compound, in Cell-Free System (PMID 29669941)

Compound: kemptide (MeSH C037642)
